One subsystem of sintGEM, a genome-scale metabolic model of Sungouiella intermedia: 1 reaction and 2 genes.

1. hydrogen peroxide reductase (thioredoxin), EC 1.11.1.15
   hydrogen peroxide + TRX1 -> 2 H2O + TRX1 disulphide  (peroxisome)
   Genes: YGR209C [Seq_5138] and YLR109W [Seq_3267]
   Evidence: PMID 14640681

Genes: YGR209C, YLR109W

Subsystem: Sulfur relay system